Pathway: L-tryptophan biosynthesis
Organism: Thermococcus onnurineus (strain NA1)

Class: Amino-acid biosynthesis

Sub-pathway: L-tryptophan from chorismate
Step 5 of 5: Tryptophan synthase beta chain, gene trpB (TON_0147), UniProt B6YSU5, EC 4.2.1.20
  (1S,2R)-1-C-(indol-3-yl)glycerol 3-phosphate + L-serine = D-glyceraldehyde 3-phosphate + L-tryptophan + H2O [RHEA:10532]
  Cofactors: pyridoxal 5'-phosphate
  Evidence for the pathway: by sequence model
